fluoride exporter
KEGG ortholog K06199
Symbol: crcB, FEX

Genes in model organisms
Saccharomyces cerevisiae (budding yeast): FEX1, FEX2
Arabidopsis thaliana (thale cress): AT2G41705
Escherichia coli K-12 MG1655: crcB
Bacillus subtilis subsp. subtilis 168: crcBA, yhdV
Schizosaccharomyces pombe (fission yeast): fex1, fex2
Oryza sativa japonica (Japanese rice): 4349429
Mycobacterium tuberculosis H37Rv: Rv3069, Rv3070
Pseudomonas aeruginosa PAO1: PA4383
Synechocystis sp. PCC 6803: sll1192
